F2RL2 (coagulation factor II (thrombin) receptor-like 2)
Signalling relations curated in SPIKE. Organism: Homo sapiens.

Member of: Activated PAR [plasma membrane] (family); Rhodopsin-delta (family)
Interacts with: FYN [PMID 17474147]; GRB2 [PMID 17474147]; ABL1 [PMID 17474147]; PLCG1 [PMID 17474147]; PATJ [PMID 17235357]; CRK [PMID 17474147]; NCK1 [PMID 17474147]; SRC [PMID 17474147]